Pathway figure: The biosynthetic pathway leading to flavonols and anthocyanidins, showing enzymatic steps
Paper: The anthocyanin reduced Tomato Mutant Demonstrates the Role of Flavonols in Tomato Lateral Root and Root Hair Development. Gregory S. Maloney, et al. Plant Physiol. 2014 Oct;166(2):614-631. PMC4213093, Figure 1
Possible Homo sapiens genes, matched automatically to the figure's text: LYST

Caption: The biosynthetic pathway leading to flavonols and anthocyanidins, showing enzymatic steps. Gray numbers indicate gene copies in tomato. Greater than/less than symbols describe relative levels of free quercetin, kaempferol, and myricetin in tomato hypocotyl and root tissues.
